Pathway figure: Anti-microbial peptide TP359 attenuates inflammation in human lung cells infected with Pseudomonas aeruginosa via TLR5 and MAPK pathways
Paper: The anti-microbial peptide TP359 attenuates inflammation in human lung cells infected with Pseudomonas aeruginosa via TLR5 and MAPK pathways. Ejovwoke F. Dosunmu, et al. PLoS One. 2017;12(5):e0176640. PMC5415104, F9
Candidate Homo sapiens genes, from OCR of the figure and alias matching: TLR4, TLR5, MYD88

Caption: The TLR5 signaling cascade on the cell surface is stimulated by the binding of bacterial flagellum which is composed of flagellin. Flagellin-stimulated TLR5 recruits the adapter protein, MyD88, which activates MAP kinases, p38, JNK, and the transcription factor NF-κB. NF-κB further induces downstream pro-inflammatory pathways resulting in the secretion of pro-inflammatory cytokines such as IL-8, IL-6 and TNFα. TP359 attenuated inflammation in human A549 lung cells exposed to P. aeruginosa and flagellin by down-regulating the phosphorylation of the p38 MAPK pathway or blocking the binding of flagellin to TLR5 receptor, thereby inhibiting the expression of pro-inflammatory cytokines.
